Possible Homo sapiens genes, matched automatically to the figure's text: ATM, PTEN, PDK1, RHEB, ULK1, EIF4E

Caption: The key response network of DDR in regulating mitochondrial function: ATM/p53/mTOR signaling. In the DDR, the MRN complex recognizes DSBs and recruit ATM to promote autophosphorylation of ATM. Subsequently, Activated ATM phosphorylates downstream target proteins such as p53, Chk2, and γH2AX to regulate cell cycle arrest and DNA repair in the nucleus. The phosphorylation of p53 can activate the transcription and expression of pro-apoptotic genes, triggering cell apoptosis. Additionally, p53 can also trigger autophagy by activating AMPK or inducing PTEN transcription to suppress the mTOR pathway. In the cytoplasm, ROS can activate ATM by a novel mechanism which is based on intermolecular disulfide bonds. This phosphorylation event regulates the LKB1/AMPK pathway, leading to inhibition of mTORC1 and the initiation of autophagy. Conversely, cytoplasmic p53 inhibits the activation of AMPK, thereby suppressing autophagy. The regulation of mTORC1 activity involves the antagonistic effects of AMPK and PI3K/Akt, with PI3K/Akt acts as a positive regulator. The activation of mTORC1 further stimulates eIF4E and S6, promoting mitochondrial biogenesis by modulating the translation of nuclear-encoded mitochondrial-related proteins. Simultaneously, autophagy positively regulates the DNA repair system by maintaining the synthesis and degradation balance of DDR proteins. Consequently, the ATM/p53/mTOR signaling network responds to DNA damage by orchestrating the cell cycle, DNA repair mechanisms, apoptosis, autophagy, and mitochondrial biogenesis, all of which are essential for maintaining cellular homeostasis and governing cell fate
Paper: The interplay between DNA damage response and mitochondrial dysfunction in radiotherapy. Shuhua Yang, et al. Front Oncol. 2025;15(NA). PMC12580142, F2
Pathway figure: Key response network of DDR in regulating mitochondrial function: ATM/p53/mTOR signaling
